Curated chemical-gene interactions, Comparative Toxicogenomics Database
Organism: Mus musculus

Interactions in context:
- IDH2 protein mutant form results in increased abundance of the compound (PMID 27469509)
- Triazines inhibits the reaction [IDH2 protein mutant form results in increased abundance of the compound] (PMID 27469509)

Effects on cell and tissue processes:
- [Diquat affects guanine metabolic process] which results in decreased abundance of the compound, in Kidney (PMID 36851058)
- [[Benzo(a)pyrene co-treated with 4-(N-methyl-N-nitrosamino)-1-(3-pyridyl)-1-butanone] affects metabolic process] which affects the abundance of the compound, in Feces (PMID 33939976)
- [triptolide affects regulation of metabolic process] which results in increased abundance of the compound, in Liver (PMID 32835833)

Compound: Guanine (MeSH D006147)
